# 10-membered enediyne core biosynthesis, malonyl-CoA => 3-hydroxyhexadeca-4,6,8,10,12,14-hexaenoyl-ACP => 10-membered enediyne core
KEGG module M00825
Class: Pathway modules > Biosynthesis of terpenoids and polyketides > Enediyne biosynthesis

[Required orthologs, block by block]
Step 1: enediyne polyketide synthase (sgcE, mdpE, K15314)
Step 2: complex of enediyne biosynthesis protein CalE1 (calE1, K21168) + enediyne biosynthesis protein CalE2 (calE2, K21169) + enediyne biosynthesis protein CalE3 (calE3, K21170) + enediyne biosynthesis protein CalE4 (calE4, K21171) + enediyne biosynthesis protein CalE5 (calE5, K21172) + methionine gamma-lyase (calE6, K21173) + enediyne biosynthesis protein CalE9 (calE9, K21174)

[Logical definition]
K15314 K21168+K21169+K21170+K21171+K21172+K21173+K21174

[Pathways]
Biosynthesis of enediyne antibiotics (map01059)
Metabolic pathways (map01100)
Biosynthesis of secondary metabolites (map01110)

[References]
Ahlert J et al. The calicheamicin gene cluster and its iterative type I enediyne PKS. Science 297:1173-6 (2002) doi:10.1126/science.1072105
